Oxilofrine hydrochloride
KEGG drug D08315
Also called: Carnigen (TN)

Properties:
Formula: C10H15NO2. HCl
Exact mass: 217.087
Mol weight: 217.6925

Efficacy:
Antihypotensive, Sympathomimetic

Interactions:
Drug interaction

Class:
Cardiovascular agent
DG01703  Cardiotonic
DG01702  Phenethylamine cardiotonic

Classification:
Drug groups > Cardiovascular agent > DG01703  Cardiotonic > DG01702  Phenethylamine cardiotonic

Cross-references:
CAS: 942-51-8
PubChem: 96025002
LigandBox: D08315
